compound 17 [PMID: 23570514]
Type: synthetic organic

Targets:
- sirtuin 1 [SIRT1] (inhibitor, inhibition; pIC50 8.2; human; PMID 23570514)
- sirtuin 2 [SIRT2] (inhibitor, inhibition; pIC50 8.7; human; PMID 23570514)
- sirtuin 3 [SIRT3] (inhibitor, inhibition; pIC50 8.5; human; PMID 23570514)